Pathway figure: Eliminating the SLAC1 anion channel affects K+ channel activity, K+ uptake, and the rate of stomatal opening through its impact on  and  as predicted by the OnGuard model (; )
Paper: Systems Dynamic Modeling of a Guard Cell Cl− Channel Mutant Uncovers an Emergent Homeostatic Network Regulating Stomatal Transpiration. Yizhou Wang, et al. Plant Physiol. 2012 Dec;160(4):1956-1967. PMC3510123, F7
Text mining of the figure suggests these Homo sapiens genes: MAL, SAMD9L, CRH

Caption: Eliminating the SLAC1 anion channel affects K+ channel activity, K+ uptake, and the rate of stomatal opening through its impact on and as predicted by the OnGuard model (; ). Note that effects on tonoplast transport and on are not included for clarity, but they are complementary (see text). Black arrows indicate the wild type, and gray arrows indicate slac1. A, SLAC1 is a major pathway for Cl− efflux during stomatal closure and is facilitated when Ca2+ channels activate to raise . The K+ channel () and H+-coupled Cl− transport enable osmotic solute uptake during opening. B, The slac1 mutation eliminates an inward current (anion efflux), leading directly to Cl− and accumulation and membrane hyperpolarization (1) in the guard cell (Supplemental Figs. S1–S3). Membrane hyperpolarization promotes Ca2+ entry by activating plasma membrane Ca2+ channels (2) and elevates (; Supplemental Fig. S6), which in turn suppresses (3; ; Supplemental Fig. S7). Elevated Cl− and suppress H+-coupled Cl− transport (4; see Supplemental Fig. S2) and synthesis (5; Supplemental Fig. S3), thereby reducing the H+ load on the cytosol and raising (Supplemental Fig. S5). The rise in also suppresses (6). The predicted increases in , , and their consequences for the K+ channels were confirmed experimentally ( and ). C, Suppressing the rise in and by buffering (7) was sufficient to recover K+ channel activity and the rate of stomatal opening, thus validating the model ().
